interleukin 31 receptor subunit alpha
KEGG ortholog K22630
Symbol: IL31RA

[Pathways]
Cytokine-cytokine receptor interaction (map04060)
JAK-STAT signaling pathway (map04630)

[Diseases]
Primary localized cutaneous amyloidosis (H01217)

[Functional classification]
KEGG Orthology (KO) > Brite Hierarchies > Protein families: signaling and cellular processes > Cytokine receptors
Cytokine receptors > Interleukin receptor families > IL6/12 receptor family

[Genes in model organisms]
Homo sapiens (human): IL31RA
Mus musculus (house mouse): Il31ra
Rattus norvegicus (rat): Il31ra

[References]
Ghilardi N et al. A novel type I cytokine receptor is expressed on monocytes, signals proliferation, and activates STAT-3 and STAT-5. J Biol Chem 277:16831-6 (2002) PMID:11877449
